HERPUD1: innate immunity interactions
Curated in InnateDB. Organism: Homo sapiens.

- APP interacts with HERPUD1 (physical association). protein array, PMID 21832049